Pathway figure: New insights into the structure and function of an emerging drug target CysE
Paper: New insights into the structure and function of an emerging drug target CysE. Deepali Verma, et al. 3 Biotech. 2021 Aug;11(8):373. PMC8286910, F2
Possible Homo sapiens genes, matched automatically to the figure's text: ACAT1, MAT1A, AHCY, MAP3K10, MPST, TAM, MSTO1, CLEC10A, MGLL, MST1, STK4, HPGD, PHGDH, PSAT1

Caption: Cysteine biosynthesis pathway in protozoa T. vaginalis [adapted from)]. The predicted role of MST in generating sulfide source for OPSS is shown in gray. PGDH: 3-phosphoglycerate dehydrogenase; PSAT: O-phosphoserine aminotransferase; OPSS: O-phosphoserine sulfhydralase; SAM-MT: S-adenosylmethionine dependent methyltransferase; SAHH: S-adenosylhomocysteine hydrolase; MGL: methionine γ-lyase; MST: mercaptopyruvate sulphurtransferase Westrop et al. ()
